Organism: Saccharomyces cerevisiae S288c
Source: YEASTRACT+
Targets: 180 genes: 0 with DNA binding evidence, 180 with expression evidence, 0 with both
Sign: positive means that the factor raises the gene's expression

Microarray analysis - WT vs TF Deletion (indirect evidence; Reimand 2010, PMID 20385592). Strain BY4741; S288C; R1158. Condition: Standard YPD conditions Dataset ewxtracted from The Longhorn Array Database (LAD). Transcription factor gene deletion. Genes positively regulated (129):
OPY1, MAK5, MRPS9, TYR1, RRP7, TRM8, MRH1, ARG82, ATC1, UME6, YDR209C, MRPL35, FCF1, YDR426C, MCM3, SMB1, TPA1, UBC6, YFL068W, LCL3, MCY1, TIM21, SKI6, MRPL9, PAU12,
SBP1, MRP4, PAL2, CRP1, MOB1, SEC28, AGE2, SFH5, LSM1, CTK2, YJR128W, DBR1, MRT4, MET14, IES3, HRT3, SRN2, PWP1, SFH1, BER1, CDC73, RPN13, RPS1A, YML119W, VPS71,
AMD1, MRPL39, CDC5, YMR027W, SAM37, UBX4, LAF1, MED11, RRB1, TIF34, DDR48, YMR173W-A, ORA1, RNT1, HAS1, YMR321C, MRPS18, MRPL10, GIS2, RTC4, RPA49, YNL234W, CSL4, YGP1, YAF9,
MIC27, MKS1, FKH2, HHT2, HHF2, VPS27, SEC12, DBP6, DCP1, CDC33, PAP2, TPT1, BRX1, RIB2, YOL035C, PET127, SFM1, STD1, RSB1, ETT1, CDC21, RKI1, RPB10, ESA1, YTM1,
MOD5, HEM4, RRS1, TYE7, MSC6, SCP1, SAM4, DIM1, APM1, SSO1, CBP3, OXR1, MEX67, PRM4, FRK1, COX11, IDI1, OAZ1, SWI1, HAA1, SUT2, EAF3, LTP1, HTA2, HHF1,
HHT1, YRO2, MRX18, MTR4

Microarray analysis - WT vs TF Deletion (indirect evidence; Reimand 2010, PMID 20385592). Strain BY4741; S288C; R1158. Condition: Standard YPD conditions Dataset ewxtracted from The Longhorn Array Database (LAD). Transcription factor gene deletion. Genes negatively regulated (51):
PRP5, THI2, FRM2, KCC4, BUD3, ASM4, YCG1, PHO8, RPL37B, YEL028W, VTC1, AQY3, YGL182C, SCS3, GEP7, ALK1, YGR151C, NAS6, ARO9, TIR3, YJL195C, YJL118W, PEX1, APN1, STU2,
EMP46, RAX2, PNP1, SUR7, SPG5, MRE11, WSC2, SLZ1, FYV6, LRO1, PHM7, GAS5, DCS2, IRC13, RAX1, ALD4, SPT14, LEE1, YPR003C, FHL1, SPC72, YAR053W, YBR051W, NET1, YJL067W,
IRC18

Regulon: POP2 regulon
Systematic name: YNR052C
Product: CCR4-NOT core DEDD family RNase subunit POP2
